Organism: Saccharomyces cerevisiae S288C
Source: YHTP2008, clusters from affinity purification and mass spectrometry

Subunits:
- ECM5
- SNT2

Complex: High-throughput cluster 368